Organism: Drosophila melanogaster
Source: FlyPhoneDB2

Ligand -> receptor pairs (+ joins subunits):
1. trk -> tor (high rank; annotation)

Ligand-side genes: trk (Protein trunk)
Receptor genes: tor (Tyrosine-protein kinase receptor torso)

Signalling family: Torso signaling pathway